MYRIP: innate immunity interactions
Curated in InnateDB. Organism: Homo sapiens.

- MYRIP interacts with CREB1 (physical association; MYRIP dna). chromatin immunoprecipitation array, lymphocyte, chronic myeloid leukemia cell line, PMID 18160048